FXR1 (Homo sapiens): relations recorded in Comparative Toxicogenomics Database
Gene-to-gene relations here were derived automatically, often by joining two papers through a shared chemical. They need not mean that one gene acts on the other.

FXR1 has its expression controlled by FGF2 [PMID 37664457]; NOG [PMID 27188386]; RGS2 [PMID 34170685].
FXR1 has its state changed by OGA.
FXR1 is affected by 2,3,7,8-tetrachlorodibenzodioxine [PMID 17101203]; 2,4,6-tribromophenol [PMID 31675489]; 2-methylcholine [PMID 21179406]; 3,3',5,5'-tetrabromobisphenol A [PMID 31675489]; 4,4'-sulfonyldiphenol [PMID 31601247]; Arsenic [PMID 25304211]; FR900359 [PMID 37730182]; Lactic Acid [PMID 30851411]; Resveratrol [PMID 23557933]; Selenium [PMID 19244175]; Silver [PMID 26014281]; Vitamin E [PMID 19244175]; Zinc deficiency [PMID 18593933]; acrylamide [PMID 32763439]; amphotericin B [PMID 28534445]; aristolochic acid A [PMID 33212167]; benzo[a]pyrene diol epoxide I [PMID 19150397, 20018196]; bisphenol A [PMID 25181051, 33670352]; caffeine [PMID 35688186]; cobalt dichloride [PMID 19320972, 19376846, 24386269]; copper(II) sulfate [PMID 19549813]; coumarin [PMID 35688186]; decabromodiphenyl ether [PMID 31675489]; dicrotophos [PMID 28302478]; dorsomorphin [PMID 27188386].
FXR1 is affected by doxorubicin [PMID 29803840]; entinostat [PMID 26272509, 27188386]; enzyme inhibitor [PMID 23301498]; ethanol [PMID 29432896]; gold molecular entity [PMID 34973136]; hydrogen peroxide [PMID 20044591]; ivermectin [PMID 32959892]; methylmercury chloride [PMID 23103053, 28001369]; naphthoquinone [PMID 23811387]; paracetamol [PMID 21420995]; pateamine [PMID 16951406]; potassium dichromate [PMID 23718831]; quercetin [PMID 35688186]; ribonucleotide; sodium arsenite [PMID 16951406]; testosterone enanthate [PMID 17440010]; urethane [PMID 28818685]; valproic acid [PMID 23179753, 24383497, 25192806, 25979313, 26272509, 27188386 and 1 more].